SynGO synapse annotation of Cntnap1
GO-CAM causal activity model. Organism: Mus musculus.
Rationale: Cntnap1-/- mice show increased dendritic spine density in cortical layers 2/3 by Golgi staining. Description in Figure 7 legend. Figure 7 Cntnap1-/- mice showed increased spine density and an increase in the number of PV+ and VIP+ neurons. (A) Representative Golgi staining of cortical layers II/III of adult Cntnap1-/- mice (apical dendrites, 5 months of age, n = 3 for WT and Cntnap1-/- mice). Scale bar: 4 μm. ....... (D) Quantitative analysis of spine density in Cntnap1-/- mice (22 and 25 neurons from each group were randomly selected and measured). Statistical significance was evaluated by Student's t test. **P = 0.0093. Data are shown as mean ± SEM. 28/01/2021 Dnyanada: The term "regulation of synapse maturation" was chosen based on the following author's comment. Literal: Dendritic spines are a major site of synaptic contacts. Through Golgi staining, we found that the spine density of cortical neurons was increased in Cntnap1-/- mice in comparison with WT mice, indicating that Cntnap1 deficiency leads to an abnormal synapse development in vivo.. Experimental description: Methods; Animals section Cntnap1-KO mice were generated as previously described (47).

Annotated activities:
1. activity of Cntnap1 [knockout, microscopy: PMID 33148880]
   part of: regulation of synapse maturation (occurs in glutamatergic synapse (part of cerebral hemisphere)) [PMID 33148880]

Gene products: Cntnap1